TIWARI_2X4_BOTH-PLATFORM_UP
Arabidopsis thaliana, PlantGSEA

Up-2x4-List of genes that are upregulated or downregulated in both the platforms. (Table S3 PubmedID:20406451)

Collection: Literature

Genes (157):
AAE12 AGL38 AGP24 AT1G04040 AT1G06720 AT1G09360 AT1G13680 AT1G19900 AT1G21670 AT1G23410 AT1G29080 AT1G30710 AT1G43000 AT1G44130 AT1G48010 AT1G51990 AT1G67820 AT1G69190 AT1G72580 AT1G73560 AT1G73610 AT2G02490 AT2G02515 AT2G05910 AT2G15260
AT2G15740 AT2G18210 AT2G18490 AT2G20170 AT2G21420 AT2G25330 AT2G26050 AT2G30730 AT2G30810 AT2G32340 AT2G34840 AT2G36560 AT2G39640 AT2G39980 AT2G43670 AT2G46690 AT3G02670 AT3G03410 AT3G05460 AT3G05860 AT3G10780 AT3G11920 AT3G15490 AT3G17150 AT3G20030
AT3G21410 AT3G24510 AT3G25280 AT3G25990 AT3G47800 AT3G48950 AT3G49770 AT3G52480 AT3G56520 AT3G57160 AT3G60700 AT3G60730 AT3G62350 AT4G10270 AT4G16500 AT4G17215 AT4G18870 AT4G19430 AT4G24780 AT4G26470 AT4G27890 AT4G32105 AT4G35725 AT4G36590 AT4G37950
AT5G01210 AT5G05030 AT5G09370 AT5G09480 AT5G12070 AT5G20430 AT5G27330 AT5G34883 AT5G34885 AT5G39560 AT5G40040 AT5G40155 AT5G40710 AT5G42910 AT5G44020 AT5G44820 AT5G45690 AT5G46950 AT5G54220 AT5G57785 AT5G64710 AT5G65370 ATOEP16-2 ATSDI1 BG1
BGAL7 BSU1 BXL3 CEP1 CUL2 CYCD4;2 CYP71B23 CYP71B25 CYP79A2 CYP81D2 CYP83B1 CYP86A1 DEL2 emb2204 EXPA1 EXPA10 EXPA8 EXPB4 FWA FXG1 GA20OX5 GA3OX4 GAD3 GAD4 GASA6
GGT2 GH3.3 GRP3S GSTU15 HB40 HDG11 HVA22H LCR24 MMP MPK10 NCED6 NCED9 NET1C NF-YC6 P1R1 PAB5 PDIL1-2 PHE1 PKR2 PMT5 PP2-B11 SAG21 SCRL6 SDG21 SK16
SK3 SRG1 STP12 SULTR1;2 SUVH7 UGT74F2 UPI
